A drug

Properties:
Formula: C6H11BrN2O2
Exact mass: 222.0004
Mol weight: 223.07

Efficacy:
Antianxiety, Sedative-hypnotic

This drug is Bromovalerylurea (JP18).
KEGG drug D01391
Also called: Bromisoval (INN); Bromisovalum; Bromural (TN); Brovarin (TN)

Classification:
Anatomical Therapeutic Chemical (ATC) classification > N NERVOUS SYSTEM > N05 PSYCHOLEPTICS > N05C HYPNOTICS AND SEDATIVES > N05CM Other hypnotics and sedatives > N05CM03 Bromisoval
Classification of Japanese OTC drugs > Agents for nervous and sensory systems > 04 Sedative hypnotic agents
Classification of Japanese OTC drugs > Agents for nervous and sensory systems > 06 Antivertigo drugs (incl. motion/morning sickness remedies)
Risk category of Japanese OTC drugs > Designated second-class OTC drugs > Inorganic and organic chemicals > Bromovalerylurea
Risk category of Japanese OTC drugs > Second-class OTC drugs > Inorganic and organic chemicals > Bromovalerylurea
Drugs listed in the Japanese Pharmacopoeia > Chemicals

Comment:
Bromine derivative
Same as: C12829
ATC code: N05CM03
Product (mixture): D08695<JP>

Cross-references:
CAS: 496-67-3
PubChem: 7848454
ChEBI: 31304 77043
LigandBox: D01391
NIKKAJI: J6.096H
